Phytate (cpd00885) in ModelSEED biochemistry

formula C6H6O24P6, charge -12, mass 654.0; SMILES O=P([O-])([O-])O[C@H]1[C@H](OP(=O)([O-])[O-])[C@@H](OP(=O)([O-])[O-])[C@H](OP(=O)([O-])[O-])[C@@H](OP(=O)([O-])[O-])[C@H]1OP(=O)([O-])[O-]; InChIKey IMQLKJBTEOYOSI-GPIVLXJGSA-B

Synonyms: (1R,2S,3r,4R,5S,6s)-cyclohexane-1,2,3,4,5,6-hexayl hexakis(phosphate); 1D-myo-inositol 1,2,3,4,5,6-hexakisphosphate; 1D-myo-inositol hexakisphosphate; 1D-myo-Inositol 1,2,3,4,5,6-hexakisphosphate; 1D-myo-Inositol hexakisphosphate; myo-Inositol 1,2,3,4,5,6-hexakisphosphate; myo-inositol hexakisphosphate; D-myo-Inositol 1,2,3,4,5,6-hexakisphosphate

KEGG C01204; MetaCyc MI-HEXAKISPHOSPHATE; ChEBI 58130; BiGG minohp, ppmi1346p

Formed in:
- ATP + Inositol 1,3,4,5,6-pentakisphosphate => ADP + H+ + Phytate (rxn03519, EC 2.7.1.158)
- H2O + 5-PP-InsP5 => Phosphate + H+ + Phytate (rxn04030, EC 3.6.1.52)
- Phytate [inside] <=> Phytate [outside] (rxn08925)
- 6 ATP + L-Inositol <=> 6 ADP + 6 H+ + Phytate (rxn13012)
- H2O + 1-Diphosinositol pentakisphosphate => Phosphate + H+ + Phytate (rxn21277, EC 3.6.1.52)
- H2O + 3-PP-InsP5 => Phosphate + H+ + Phytate (rxn21278, EC 3.6.1.52)
- ATP + myo-Inositol 1,2,3,4,6-pentakisphosphate => ADP + H+ + Phytate (rxn24255, EC 2.7.1.140)
- 5-PP-InsP5 + O-phospho-L-seryl-[protein] <=> Phytate + O-diphospho-L-seryl-[protein] (rxn55604)
Consumed in:
- H2O + Phytate <=> Phosphate + Inositol 1,2,4,5,6-pentakisphosphate (rxn02417, EC 3.1.3.62, 3.1.3.8)
- H2O + Phytate <=> Phosphate + Inositol 1,2,3,5,6-pentakisphosphate (rxn02418, EC 3.1.3.26, 3.1.3.62)
- ATP + Phytate <=> ADP + 1-Diphosinositol pentakisphosphate (rxn04039, EC 2.7.4.21)
- H2O + Phytate <=> Phosphate + myo-Inositol 1,2,3,4,6-pentakisphosphate (rxn07414, EC 3.1.3.62, 3.1.3.72)
- H2O + Phytate <=> Phosphate + myo-Inositol pentakisphosphate (rxn07415, EC 3.1.3.62)
- 6 H2O + Phytate => 6 Phosphate + L-Inositol (rxn09119)
- H2O + Phytate <=> Phosphate + Inositol 1,3,4,5,6-pentakisphosphate (rxn09991, EC 3.1.3.62, 3.1.3.8)
- ATP + Phytate <=> ADP + 5-PP-InsP5 (rxn13385, EC 2.7.4.21)
- H2O + Phytate <=> Phosphate + 1D-myo-inositol (1,2,3,5,6) pentakisphosphate (rxn21242, EC 3.1.3.26, 3.1.3.62)
- ATP + Phytate <=> ADP + 3-PP-InsP5 (rxn21270, EC 2.7.4.21)
- H2O + Phytate <=> Phosphate + D-myo-inositol-pentakisphosphates (rxn24520, EC 3.1.3.62)
- Cu2+ + Phytate <=> CuII-phytate (rxn59376)